Biosynthesis of penicillin, cephalosporin C, and cephamycin C
Molecular Regulation of β-Lactam Biosynthesis  in Filamentous Fungi. Axel A. Brakhage. Microbiol Mol Biol Rev. 1998 Sep;62(3):547-585. PMC98925, F2

Biosynthesis of penicillin, cephalosporin C, and cephamycin C. Gene and organism names are in italics, names of enzymes are in capital letters. l-α-AAA is an intermediate of the l-lysine biosynthetic pathway but can also be provided by catabolic degradation of l-lysine. The question mark indicates that the contribution of the latter to β-lactam production has not been clarified yet. The penicillin biosynthesis occurs in fungi only, whereas cephalosporins are synthesized in both fungi (e.g., cephalosporin C by A. chrysogenum) and bacteria (e.g., cephamycin C by S. clavuligerus) (Fig. ). See the text for details.
